Disease: Inherited glycosylphosphatidylinositol deficiencies
KEGG disease H01489
Also called: Glycosylphosphatidylinositol biosynthesis deficiency
Category: Inherited metabolic disorder

Inherited glycosylphosphatidylinositol biosynthesis deficiency (GPIBD) is a group of glycosylation disorders, which result from mutation in genes involved in the biosynthesis of GPI anchors. Mutations in several genes have been identified, mostly related to autosomal recessive. Clinical phenotypes are variable, often include developmental delay, hyperphosphatasia, (neonatal) seizures, hypotonia, neurological symptoms, growth abnormalities, and congenital abnormalities.

Genes
  (GPIBD1) PIGM (phosphatidylinositol glycan anchor biosynthesis class M)
  (GPIBD2) PIGV (phosphatidylinositol glycan anchor biosynthesis class V)
  (GPIBD3) PIGN (phosphatidylinositol glycan anchor biosynthesis class N)
  (GPIBD4) PIGA (phosphatidylinositol glycan anchor biosynthesis class A)
  (GPIBD5) PIGL (phosphatidylinositol glycan anchor biosynthesis class L)
  (GPIBD6) PIGO (phosphatidylinositol glycan anchor biosynthesis class O)
  (GPIBD7) PIGT (phosphatidylinositol glycan anchor biosynthesis class T)
  (GPIBD8) PGAP2 (post-GPI attachment to proteins 2)
  (GPIBD9) PGAP1 (post-GPI attachment to proteins inositol deacylase 1)
  (GPIBD10) PGAP3 (post-GPI attachment to proteins phospholipase 3)
  (GPIBD11) PIGW (phosphatidylinositol glycan anchor biosynthesis class W)
  (GPIBD12) PIGY (phosphatidylinositol glycan anchor biosynthesis class Y)
  (GPIBD13) PIGG (phosphatidylinositol glycan anchor biosynthesis class G (EMM blood group))
  (GPIBD14) PIGP (phosphatidylinositol glycan anchor biosynthesis class P)
  (GPIBD15) GPAA1 (glycosylphosphatidylinositol anchor attachment 1)
  (GPIBD16) PIGC (phosphatidylinositol glycan anchor biosynthesis class C)
  (GPIBD17) PIGH (phosphatidylinositol glycan anchor biosynthesis class H)
  (GPIBD18) PIGS (phosphatidylinositol glycan anchor biosynthesis class S)
  (GPIBD19) PIGQ (phosphatidylinositol glycan anchor biosynthesis class Q)
  (GPIBD20) PIGB (phosphatidylinositol glycan anchor biosynthesis class B)
  (GPIBD21) PIGU (phosphatidylinositol glycan anchor biosynthesis class U)
  (GPIBD22) PIGK (phosphatidylinositol glycan anchor biosynthesis class K)
  (GPIBD25) C18orf32 (chromosome 18 open reading frame 32)

Pathways
  Glycosylphosphatidylinositol (GPI)-anchor biosynthesis (hsa00563)

Networks
  GPI-anchor biosynthesis (nt06018)

Subgroups
  Metachromatic leukodystrophy
  Autosomal recessive mental retardation-42
  Multiple congenital anomalies-hypotonia-seizures syndrome
  CHIME syndrome
  Hyperphosphatasia with mental retardation syndrome

Classification
  Human diseases in ICD-11 classification > 05 Endocrine, nutritional or metabolic diseases > Metabolic disorders > Inborn errors of metabolism > 5C54  Inborn errors of glycosylation or other specified protein modification
  Pathway-based classification of diseases > Glycan/glycoprotein metabolism > nt06018  GPI-anchor biosynthesis

Cross-references
  ICD-11: 5C54.Y
  OMIM: 610293 239300 614080 300868 614749 615398 614207 615802 615716 616025 616809 616917 617599 617810 617816 618010 618143 618548 618580 618590 618879 619985

References
  Jezela-Stanek A et al. Congenital disorder of glycosylphosphatidylinositol (GPI)-anchor biosynthesis--The phenotype of two patients with novel mutations in the PIGN and  PGAP2 genes. Eur J Paediatr Neurol 20:462-73 (2016) PMID:26879448 [PIGN, PGAP2]
  Kinoshita T. Biosynthesis and deficiencies of glycosylphosphatidylinositol. Proc Jpn Acad Ser B Phys Biol Sci 90:130-43 (2014) PMID:24727937 [PIGA, PIGH, PIGC, PIGQ, PIGP, PIGY, PIGW, PIGL, PIGM, PIGV, PIGO, PIGT]
  Murakami Y et al. Null mutation in PGAP1 impairing Gpi-anchor maturation in patients with intellectual disability and encephalopathy. PLoS Genet 10:e1004320 (2014) PMID:24784135 [PGAP1]
  Johnstone DL et al. Compound heterozygous mutations in the gene PIGP are associated with early infantile epileptic encephalopathy. Hum Mol Genet 26:1706-1715 (2017) PMID:28334793 [PIGP]
  Nguyen TTM et al. Mutations in GPAA1, Encoding a GPI Transamidase Complex Protein, Cause Developmental Delay, Epilepsy, Cerebellar Atrophy, and Osteopenia. Am J Hum Genet 101:856-865 (2017) PMID:29100095 [GPAA1]
  Edvardson S et al. Mutations in the phosphatidylinositol glycan C (PIGC) gene are associated with epilepsy and intellectual disability. J Med Genet 54:196-201 (2017) PMID:27694521 [PIGC]
  Pagnamenta AT et al. A homozygous variant disrupting the PIGH start-codon is associated with developmental delay, epilepsy, and microcephaly. Hum Mutat 39:822-826 (2018) PMID:29573052 [PIGH]
  Nguyen TTM et al. Mutations in PIGS, Encoding a GPI Transamidase, Cause a Neurological Syndrome Ranging from Fetal Akinesia to Epileptic Encephalopathy. Am J Hum Genet 103:602-611 (2018) PMID:30269814 [PIGS]
  Murakami Y et al. Mutations in PIGB Cause an Inherited GPI Biosynthesis Defect with an Axonal Neuropathy and Metabolic Abnormality in Severe Cases. Am J Hum Genet 105:384-394 (2019) PMID:31256876 [PIGB]
  Knaus A et al. Mutations in PIGU Impair the Function of the GPI Transamidase Complex, Causing Severe Intellectual Disability, Epilepsy, and Brain Anomalies. Am J Hum Genet 105:395-402 (2019) PMID:31353022 [PIGU]
  Nguyen TTM et al. Bi-allelic Variants in the GPI Transamidase Subunit PIGK Cause a Neurodevelopmental Syndrome with Hypotonia, Cerebellar Atrophy, and Epilepsy. Am J Hum Genet 106:484-495 (2020) PMID:32220290 [PIGK]
  Salian S et al. C18orf32 loss-of-function is associated with a neurodevelopmental disorder with hypotonia and contractures. Hum Genet 141:1423-1429 (2022) PMID:35107634 [C18orf32]
